Pathway figure: Harnessing Natural Diversity to Probe Metabolic Pathways
Paper: Harnessing Natural Diversity to Probe Metabolic Pathways. Oliver R Homann, et al. PLoS Genet. 2005 Dec;1(6):e80. PMC1342634, F1
Automatic matches of the figure's words to Homo sapiens gene names (unchecked): TYRP1, TYR, AKR1B10

Caption: The E3 ubiquitin ligase Ubr1p contains binding sites for proteins containing Type 1 (Arg, His, and Lys) and Type 2 (Ile, Leu, Phe, Trp, and Tyr) N-terminal amino acids. In the absence of di/tripeptides, the PTR2 repressor Cup9p is abundant and PTR2 expression is minimal. Upon binding of Type 1 and/or Type 2 di/tripeptides to Ubr1p, an autoinhibitory domain blocking the recognition of an internal Cup9p degron dissociates from the Cup9p binding site, decreasing the half-life of Cup9p (t ½) from approximately 5 min to less than 1 min. Consequently, PTR2 repression is relieved and elevated levels of Ptr2p enhance di/tripeptide uptake, initiating a positive feedback loop. This figure was adapted from the diagram of Turner et al. [], with the authors' permission.
